Pathway figure: Schematic network diagram for the metabolic pathway we consider in this paper, from pyruvate to 3HP via malonyl-CoA
Paper: An Asymptotic Analysis of the Malonyl-CoA Route to 3-Hydroxypropionic Acid in Genetically Engineered Microbes. Mohit P. Dalwadi, et al. Bull Math Biol. 2020;82(3):36. PMC7058581, F1
Possible Homo sapiens genes, matched automatically to the figure's text: KL

Caption: A schematic network diagram for the metabolic pathway we consider in this paper, from pyruvate to 3HP via malonyl-CoA. The arrows denote the direction of the reactions and are labelled by their respective catalytic constants (also referred to as turnover numbers). We only track the metabolites included in this figure and, specifically, not any involved in the acetyl-CoA or malonyl-CoA sinks. The subscript for a given enzyme (for ) corresponds to the subscript of the related maximal reaction rate. The exception here is for the reversible reaction between malonic semialdehyde and 3HP, where both reactions use the enzyme . Hence, corresponds to the pyruvate dehydrogenase complex (EC 1.2.4.1, EC 2.3.1.12, and EC 1.8.1.4), corresponds to acetyl-CoA carboxylase (EC 6.4.1.2), corresponds to malonyl-CoA reductase (EC 1.2.1.75), corresponds to 3-hydroxypropionate dehydrogenase (EC 1.1.1.298), and corresponds to malonate semialdehyde dehydrogenase (acetylating) (EC 1.2.1.18)
